Inflammation and Impaired Gut Physiology in Post-operative Ileus: Mechanisms and the Treatment Options
Inflammation and Impaired Gut Physiology in Post-operative Ileus: Mechanisms and the Treatment Options. Zahid Hussain, et al. J Neurogastroenterol Motil. 2022 Oct 30;28(4):517-530. PMC9577567, F5

Potential drug target sites in the complex events of post-operative ileus (POI). Several potential sites could be targeted to dampen the effect of POI. Four main intertwined events could be targeted: ➊ Neuroinflammation, ➋ Inflammatory pathways, ➌ Epithelial barrier disruption, and ➍ Gut microbiota. CRF, corticotropin-releasing factor; HPA, hypothalamic–pituitary–adrenal; TJPs, tight junction proteins; PAR-2, protease activated receptor-2; CAIP, cholinergic anti-inflammatory pathway; 5-HT4, 5-hydroxytryptamine 4 receptor; ICAM-1, intercellular adhesion molecules-1; iNOS, inducible nitric oxide synthase; COX-2, cyclooxygenase-2. X means inhibition of POI.
